Pathway figure: (Adapted from Alinari, Quinion, and Blum
Paper: B-cell receptor pathway modulators in NHL. Kristie A. Blum. Hematology Am Soc Hematol Educ Program. ;2015:82-91. PMC4871119, F1
Candidate Homo sapiens genes, from OCR of the figure and alias matching: BCR, CD19, CXCR4, BTK

Caption: (Adapted from Alinari, Quinion, and Blum. Clin Pharmacol Ther 2015). B-Cell Receptor (BCR) signaling is a critical component of B cell activation, proliferation, survival, and migration in normal as well as malignant B cells. BCR activation, for example after antigen binding, induces CD79A and B immunoreceptor tyrosine-based activation motif (ITAM) phosphorylation and subsequent recruitment of multiple kinases including Spleen tyrosine kinase (SYK) and the SRC family kinases (SFK), LYN, SRC and BLK. Activation of these kinases initiates the signaling cascade leads to phosphorylation, recruitment, and activation of other important kinases and signaling molecules including Bruton's tyrosine kinase (BTK), Phospholipase C–gamma 2 (PLCγ2), Protein kinase C (PKC), and phosphoinositide 3-kinase (PI3K). The BCR signaling cascade ultimately leads to activation of multiple pro-survival pathways including ERK, NF-κB, and AKT signaling leading to increased transcriptional activation, proliferation, and migration. Additional abbreviations: SDF-1: stromal cell-derived factor 1; CXCR4: chemokine receptor 4; PIP2: phosphatidylinositol bisphosphate; PIP3: Phosphatidylinositol triphosphate; DAG: diacyl-glycerol; IP3: Inositol triphosphate; and Ca2+: calcium.
